MNXR114061: reaction in the MetaNetX namespace

Reaction: 3-[(2-aminoethyl)sulfanyl]-6-ethyl-7-oxo-1-azabicyclo[3.2.0]heptane-2-carboxylic acid = NS-5
Not balanced or not checked.
Compounds:
- 3-[(2-aminoethyl)sulfanyl]-6-ethyl-7-oxo-1-azabicyclo[3.2.0]heptane-2-carboxylic acid (MNXM147061; chebi:132289), C11H18N2O3S, charge 0, SMILES CCC1C(=O)N2C1CC(SCCN)C2C(=O)O
- NS-5 (MNXM65008; chebi:81035), C11H16N2O3S, charge 0, SMILES CC[C@H]1C(=O)N2C(C(=O)O)=C(SCCN)C[C@H]12

The same reaction in each source database:
- KEGG R10743: C20819 <=> 8-Dehydroxythienamycin
- ModelSEED rxn40474: C20819 = 2 H+ + NS-5
